Pathway figure: Cardiac Hypertrophic Response pathway loaded as a pathway
Paper: WikiPathways App for Cytoscape: Making biological pathways amenable to network analysis and visualization. Martina Kutmon, et al. F1000Res. 2014;3:152. PMC4168754, F1
Automatic matches of the figure's words to Homo sapiens gene names (unchecked): ENDO1, HDAC5, AKT2, POLI, HDAC4, CDK7, COMP, GSK3B, MTOR

Caption: LogFC values are visualized as node fill color with a color gradient from blue over white to red. Significant measurements (adjusted p-value < 0.05) are highlighted with a green border color. Elements in the pathway without a measurement are colored grey.
